EC 5.4.2.10: phosphoglucosamine mutase (BRENDA)
Reaction: alpha-D-glucosamine 1-phosphate = D-glucosamine 6-phosphate
Class: Isomerases > Intramolecular transferases > Phosphotransferases (phosphomutases)
Synonyms: glucosamine phosphomutase, aminodeoxyglucose phosphate phosphomutase, GlmM, MMP1077, phosphoglucosamine mutase, PNGM, alpha-D-glucosamine 1,6-phosphomutase, Aq1627, alpha-phosphoglucoseamine mutase, alpha-PNGM
BRENDA pathways: UDP-GlcNAc biosynthesis; d-mannose degradation; degradation of hexoses; glycogen biosynthesis; glycogen metabolism
KEGG pathways: Amino sugar and nucleotide sugar metabolism; Biosynthesis of secondary metabolites; Fructose and mannose metabolism; Galactose metabolism; Glycolysis / Gluconeogenesis; Microbial metabolism in diverse environments; Starch and sucrose metabolism; Streptomycin biosynthesis
MetaCyc pathways: CDP-6-deoxy-D-gulose biosynthesis; CMP-legionaminate biosynthesis I; D-galactose degradation I (Leloir pathway); GDP-alpha-D-glucose biosynthesis; GDP-mannose biosynthesis; UDP-N-acetyl-D-glucosamine biosynthesis I; UDP-alpha-D-glucose biosynthesis; beta-(1,4)-mannan degradation; beta-1,4-D-mannosyl-N-acetyl-D-glucosamine degradation; chitin biosynthesis; dTDP-beta-L-rhamnose biosynthesis; glucose and glucose-1-phosphate degradation; glucosylglycerol biosynthesis; glycogen biosynthesis I (from ADP-D-Glucose); glycogen biosynthesis III (from alpha-maltose 1-phosphate); glycogen degradation I; glycogen degradation II; kojibiose degradation; maltose degradation; peptidoglycan recycling I; starch biosynthesis; starch degradation III; starch degradation V; streptomycin biosynthesis; sucrose biosynthesis II; sucrose degradation II (sucrose synthase); sucrose degradation IV (sucrose phosphorylase); trehalose degradation III; trehalose degradation IV; trehalose degradation V

Protein in Escherichia coli: studied in [Jolly 2000, Jolly 1999, Mengin-Lecreulx 1996]
Natural substrates and products in Escherichia coli: D-glucoamine 6-phosphate <=> D-glucosamine 1-phosphate (ping-pong bi-bi reaction mechanism) [Jolly 2000, Jolly 1999]; D-glucoamine 6-phosphate <=> D-glucosamine 1-phosphate (involved in formation of cell-wall precursor UDP-N-acetylglucosamine) [Jolly 2000, Jolly 1999, Mengin-Lecreulx 1996]; D-glucoamine 6-phosphate <=> D-glucosamine 1-phosphate (two basically different reaction sequences, 1. phosphate group transfer yielding the intermediate D-GlcN-1,6-diphosphate, 2. conversion to GlcN-1-phosphate) [Jolly 1999]; D-glucosamine 1-phosphate <=> D-glucosamine 6-phosphate [Jolly 1999]
Substrates and products in Escherichia coli: D-glucosamine 1,6-diphosphate -> ? [Jolly 1999]; D-glucose 1,6-bisphosphate -> ? [Jolly 1999]; D-glucose 1-phosphate -> D-glucose 6-phosphate (in the presence of Glc-1,6-diphosphate, 1400fold lower activity than for D-glucosamine 1-phosphate or D-glucosamine 1,6-diphosphate, ping-pong reaction mechanism) [Jolly 1999]
Metals and ions in Escherichia coli: Mg2+ (essential for autophosphorylation and catalytic activity) [Jolly 2000]
Activators (+) in Escherichia coli: D-glucosamine 1,6-diphosphate (retains the enzyme in an active and phosphorylated form) [Jolly 2000, Jolly 1999]; D-glucose 1,6-diphosphate (retains the enzyme in an active and phosphorylated form) [Jolly 1999]; D-glucose 1,6-diphosphate (20fold activation at 0.7 mM) [Mengin-Lecreulx 1996]
Inhibitors (-) in Escherichia coli: Ca2+ (80% reduced activity) [Jolly 2000]; EDTA (abolishes autophosphorylation and catalytic activity) [Jolly 2000]; Mn2+ (80% reduced activity) [Jolly 2000]; Zn2+ (efficient autophosphorylation, but absence of catalytic activity) [Jolly 2000]
KM in Escherichia coli: 0.05 mM for D-glucosamine 6-phosphate [Jolly 1999]; 0.08 mM for D-glucosamine 1-phosphate [Jolly 1999]; 0.08 mM for D-glucosamine 1,6-diphosphate [Jolly 1999]; 0.08 mM for D-glucose 1-phosphate (single mutation S100T) [Jolly 1999]; 0.5 mM for D-Glucose 1,6-bisphosphate [Jolly 1999]; 0.65 mM for D-glucose 1-phosphate [Jolly 1999]
kcat in Escherichia coli: 0.0055 s-1 for D-glucose 1-phosphate [Jolly 1999]; 0.0138 s-1 for D-glucose 1-phosphate (single-mutation S100T) [Jolly 1999]; 2.42 s-1 for D-glucosamine 6-phosphate (6 x His-tagged recombinant enzyme) [Jolly 1999]; 7.9 s-1 for D-glucosamine 6-phosphate [Jolly 1999]
Specific activity in Escherichia coli: 0.007 µmol/min/mg (substrate: D-glucose 6-phosphate) [Jolly 1999]; 3 µmol/min/mg (6x His-tagged recombinant enzyme) [Jolly 1999]; 10 µmol/min/mg (substrate: D-glucosamine 6-phosphate) [Jolly 1999]; 2.59 µmol/min/mg [Mengin-Lecreulx 1996]
Source tissue in Escherichia coli: cell culture [Jolly 2000, Jolly 1999, Mengin-Lecreulx 1996]
Post-translational modification in Escherichia coli: phosphoprotein (in vitro autophosphorylation at S102 in the presence of [gamma-32P]ATP) [Jolly 2000]; phosphoprotein (the only phosphogroup at Ser102) [Jolly 1999]; phosphoprotein [Mengin-Lecreulx 1996]
Variants in Escherichia coli: S100A (50fold less active) [Jolly 2000]; S102A (completely inactive, loss of autophosphorylation ability) [Jolly 2000]; S100A (very low activity) [Jolly 1999]; S100T (contributes to the specificity towards sugar- or aminosugar-phosphates, much more efficient in catalysis of the phosphoglucose mutase reaction) [Jolly 1999]; S102A (site of phosphorylation, no activity) [Jolly 1999]
Subunits in Escherichia coli: trimer (3 * 47412, gel filtration, mass spectrometry) [Jolly 1999]
Molecular weight in Escherichia coli: 47412 Da (3 * 47412, gel filtration, mass spectrometry) [Jolly 1999]
Cloning in Escherichia coli: overexpression in Escherichia coli [Jolly 2000, Jolly 1999, Mengin-Lecreulx 1996]
Purification in Escherichia coli: near homogeneity, recombinant enzyme [Jolly 2000, Jolly 1999]; near homogeneity [Jolly 1999, Mengin-Lecreulx 1996]

Protein in Methanococcus maripaludis: glmM (Q6LYB4) (strain 900) [Namboori 2008]
Substrates and products in Methanococcus maripaludis: alpha-D-glucosamine 6-phosphate <=> alpha-D-glucosamine 1-phosphate [Namboori 2008]; alpha-D-glucose 1-phosphate -> alpha-D-glucose 6-phosphate [Namboori 2008]
Metals and ions in Methanococcus maripaludis: Mg2+ (activity is 95% lower when MgCl2 is used instead of MnCl2) [Namboori 2008]; Mn2+ (required for activity) [Namboori 2008]
Activators (+) in Methanococcus maripaludis: D-fructose-1,6-bisphosphate (required to activate the enzyme) [Namboori 2008]; dithiothreitol (1 mM, required for maximal activity) [Namboori 2008]; no activity is observed with ATP as an activator [Namboori 2008]
kcat in Methanococcus maripaludis: 0.1 s-1 for alpha-D-glucose 1-phosphate [Namboori 2008]; 0.52 s-1 for alpha-D-glucosamine 1-phosphate [Namboori 2008]
Molecular weight in Methanococcus maripaludis: 50000 Da (SDS-PAGE) [Namboori 2008]; 340000 Da (gel filtration) [Namboori 2008]
Cloning in Methanococcus maripaludis: expressed in Escherichia coli BL21(DE3) cells [Namboori 2008]
Purification in Methanococcus maripaludis: Ni+ affinity column chromatography [Namboori 2008]
Names used in Methanococcus maripaludis: GlmM [Namboori 2008]; MMP1077 [Namboori 2008]

Protein in Bacillus anthracis: studied in [Mehra-Chaudhary 2009]; glmM (Q81VN7) [Mehra-Chaudhary 2011]
Natural substrates and products in Bacillus anthracis: alpha-D-glucosamine 1-phosphate -> D-glucosamine 6-phosphate [Mehra-Chaudhary 2009]
Substrates and products in Bacillus anthracis: D-glucosamine 6-phosphate <=> D-glucosamine 1-phosphate [Mehra-Chaudhary 2011]
Function in Bacillus anthracis: physiological function (phosphoglucosamine mutase catalyzes the conversion of glucosamine 6-phosphate to glucosamine 1-phosphate, an early step in the formation of the nucleotide sugar UDP-N-acetylglucosamine, which is involved in peptidoglycan biosynthesis) [Mehra-Chaudhary 2009]
Localisation in Bacillus anthracis: cytoplasm [Mehra-Chaudhary 2009]
Subunits in Bacillus anthracis: homodimer (2 * 51000, X-ray crystallography) [Mehra-Chaudhary 2011]
Molecular weight in Bacillus anthracis: 50960 Da [Mehra-Chaudhary 2009]; 51000 Da (2 * 51000, X-ray crystallography) [Mehra-Chaudhary 2011]; 93100 Da (dynamic light scattering) [Mehra-Chaudhary 2011]
Crystal structure in Bacillus anthracis: the crystal structure of Bacillus anthracis phosphoglucosamine mutase is determined to a resolution of 2.7 A [Mehra-Chaudhary 2009]
Cloning in Bacillus anthracis: into the pDONR221 vector and subsequently into the pDEST17 vector for expression in Escherichia coli BL21DE3 cells [Mehra-Chaudhary 2009]
Purification in Bacillus anthracis: using His-Select Ni-Affinity gel [Mehra-Chaudhary 2009]
Names used in Bacillus anthracis: phosphoglucosamine mutase [Mehra-Chaudhary 2009]; GlmM [Mehra-Chaudhary 2011]; PNGM [Mehra-Chaudhary 2011]

Protein in Streptococcus gordonii: glmM (A9CQM6) [Shimazu 2008]; studied in [Yajima 2009, Shimazu 2012]
Natural substrates and products in Streptococcus gordonii: alpha-D-glucosamine 1-phosphate -> D-glucosamine 6-phosphate [Yajima 2009]; D-glucosamine 6-phosphate <=> D-glucosamine 1-phosphate [Shimazu 2012]
Substrates and products in Streptococcus gordonii: D-glucosamine 6-phosphate <=> D-glucosamine 1-phosphate [Shimazu 2008]
Function in Streptococcus gordonii: physiological function (phosphoglucosamine mutase catalyzes the interconversion of glucosamine 6-phosphate to glucosamine 1-phosphate, an essential step in the biosynthetic pathway leading to the formation of the peptidoglycan precursor uridine 5'-diphospho-N-acetylglucosamine) [Yajima 2009]; malfunction (glmM mutation causes marked elongation of the streptococcal chains, enlargement of bacterial cells, increased distortion of the bacterial cell surface, and defects in cell separation) [Shimazu 2012]; physiological function (GlmM is involved in bacterial cell growth, morphology, biofilm formation, and sensitivity to penicillins) [Shimazu 2012]
Variants in Streptococcus gordonii: glmM mutant (mutation resulted in increased sensitivity to polymorphonuclear leukocyte, PMN, -dependent killing, mutant induces increased superoxide anion production and lysozyme release by PMNs, mutant is more sensitive to lysozyme) [Yajima 2009]
Molecular weight in Streptococcus gordonii: 48370 Da (calculated from amino acid sequence) [Shimazu 2008]; 50000 Da (His-tagged recombinant enzyme, SDS-PAGE) [Shimazu 2008]
Cloning in Streptococcus gordonii: expressed in Escherichia coli BL21 Star (DE3) cells [Shimazu 2008]
Application in Streptococcus gordonii: medicine (phosphoglucosamine mutase could be a a novel drug target) [Yajima 2009]
Names used in Streptococcus gordonii: GlmM [Shimazu 2008, Yajima 2009, Shimazu 2012]; phosphoglucosamine mutase [Yajima 2009]

Protein in Aquifex aeolicus: aq_1627 (O67549) [Sridharan 2017]
Natural substrates and products in Aquifex aeolicus: alpha-D-glucosamine 1-phosphate -> alpha-D-glucosamine 6-phosphate [Sridharan 2017]
Subunits in Aquifex aeolicus: homodimer (2 * 13000, calculated from amino acid sequence) [Sridharan 2017]
Crystal structure in Aquifex aeolicus: sitting drop vapor diffusion method, using either 40% (v/v) ethanol, 5% (w/v) PEG 1000, and 0.1 M phosphate citrate pH 4.2, or 20% (w/v) PEG 3350, 0.2 M magnesium acetate and pH 8.5 [Sridharan 2017]
Cloning in Aquifex aeolicus: expressed in Escherichia coli BL21-CodonPlus (DE3)-RIL cells [Sridharan 2017]
Purification in Aquifex aeolicus: SuperQ Toyopearl 650 column chromatography, ResourceQ column chromatography, and Superdex 200 gel filtration [Sridharan 2017]
Names used in Aquifex aeolicus: alpha-phosphoglucoseamine mutase [Sridharan 2017]; alpha-PNGM [Sridharan 2017]; Aq1627 [Sridharan 2017]; GlmM [Sridharan 2017]; PNGM [Sridharan 2017]

Protein in Pseudomonas aeruginosa: studied in [Tavares 2000]
Natural substrates and products in Pseudomonas aeruginosa: D-glucoamine 6-phosphate <=> D-glucosamine 1-phosphate (involved in formation of cell-wall precursor UDP-N-acetylglucosamine) [Tavares 2000]
Substrates and products in Pseudomonas aeruginosa: D-glucose 1-phosphate -> D-glucose 6-phosphate (50fold lower activity than phosphoglucosamine mutase activity) [Tavares 2000]; D-Mannose 1-phosphate -> D-Mannose 6-phosphate (5fold lower activity than phosphoglucosamine mutase activity) [Tavares 2000]
Specific activity in Pseudomonas aeruginosa: 0.06 µmol/min/mg (substrate: D-glucose 1-phosphate) [Tavares 2000]; 0.55 µmol/min/mg (substrate: D-mannose 1-phosphate) [Tavares 2000]; 2.5 µmol/min/mg (substrate: D-glucosamine 6-phosphate) [Tavares 2000]
Cloning in Pseudomonas aeruginosa: overexpression in Escherichia coli [Tavares 2000]
Purification in Pseudomonas aeruginosa: near homogeneity, recombinant enzyme [Tavares 2000]

Protein in Streptococcus mutans: glmM (Q8DTC6) [Liu 2009]
Natural substrates and products in Streptococcus mutans: alpha-D-glucosamine 1-phosphate -> D-glucosamine 6-phosphate [Liu 2009]
Function in Streptococcus mutans: physiological function (phosphoglucosamine mutase functions in the biosynthesis of peptidoglycan) [Liu 2009]
Expression in Streptococcus mutans: down-regulated (a glmM-deficient Streptococcus mutans strain is used) [Liu 2009]
Variants in Streptococcus mutans: glmM mutant (mutant shows an altered general phenotype, reduced growth rate and increased autolysis, mutation results in defect biofilm formation) [Liu 2009]
Cloning in Streptococcus mutans: into the pFW5 (Spec_r) Escherichia coli - streptococcus shuttle plasmid to create the mutant glmM gene, into the shuttle vector pDL289 to complement the glmM-deficient mutant strain [Liu 2009]
Application in Streptococcus mutans: medicine (the glmM gene may have a constructive role in the virulence properties of Streptococcus mutans) [Liu 2009]
Names used in Streptococcus mutans: GlmM [Liu 2009]; phosphoglucosamine mutase [Liu 2009]

Protein in Lacticaseibacillus casei: glmM (B3WD16) (constitutive gene glmM) [Rodriguez-Diaz 2012]
Natural substrates and products in Lacticaseibacillus casei: alpha-D-glucosamine 1-phosphate <=> D-glucosamine 6-phosphate [Rodriguez-Diaz 2012]
Substrates and products in Lacticaseibacillus casei: activity of GlmU and GlmM from Lactobacillus casei in a coupled enzymatic assay [Rodriguez-Diaz 2012]
Source tissue in Lacticaseibacillus casei: strain BL23 does not produce exopolysaccharides, therefore it might be a suitable host for the production of oligosaccharides [Rodriguez-Diaz 2012]
Variants in Lacticaseibacillus casei: metabolic engineering of Lactobacillus casei for production of UDP-N-acetylglucosamine [Rodriguez-Diaz 2012]
pH optimum in Lacticaseibacillus casei: 7.5 (assay at) [Rodriguez-Diaz 2012]
Temperature optimum in Lacticaseibacillus casei: 37 °C (assay at) [Rodriguez-Diaz 2012]
Cloning in Lacticaseibacillus casei: gene glmM, DNA and amino acid sequence determination and analysis, transcriptional and expression analysis, recombinant overexpression in Lactobacillus casei BL23 leading to a 6.43fold increased enzyme activity [Rodriguez-Diaz 2012]
Names used in Lacticaseibacillus casei: GlmM [Rodriguez-Diaz 2012]

Protein in Mycolicibacterium smegmatis: gene glmM [Kang 2013]
Natural substrates and products in Mycolicibacterium smegmatis: alpha-D-glucosamine 1-phosphate <=> D-glucosamine 6-phosphate [Kang 2013]
Function in Mycolicibacterium smegmatis: malfunction (enzyme knockdown results in a decline of cell growth) [Kang 2013]; metabolism (phosphoglucosamine mutase is involved in the formation of glucosamine-1-phosphate from glucosamine-6-phosphate, the second step in UDP-GlcNAc biosynthetic pathway) [Kang 2013]; physiological function (the enzyme is essential for the growth of Mycobacterium smegmatis) [Kang 2013]
Variants in Mycolicibacterium smegmatis: generation of a glmM knockout strain with highly reduced enzyme activity, growth of the strain is inducible by tetracycline, cells show morphological changes, phenotype, overview [Kang 2013]
Cloning in Mycolicibacterium smegmatis: gene glmM, subcloning in Escherichia coli strain NOvaBlue [Kang 2013]
Names used in Mycolicibacterium smegmatis: GlmM [Kang 2013]

Protein in Staphylococcus aureus: studied in [Jolly 1997]
Natural substrates and products in Staphylococcus aureus: D-glucoamine 6-phosphate <=> D-glucosamine 1-phosphate (involved in formation of cell-wall precursor UDP-N-acetylglucosamine) [Jolly 1997]
Activators (+) in Staphylococcus aureus: D-glucose 1,6-diphosphate (100fold activation) [Jolly 1997]
Specific activity in Staphylococcus aureus: 0.1 µmol/min/mg [Jolly 1997]
Cloning in Staphylococcus aureus: overexpression in Escherichia coli [Jolly 1997]
Purification in Staphylococcus aureus: to homogeneity, recombinant enzyme [Jolly 1997]

Protein in Legionella pneumophila: glmM (Q5X1A3) [Hasan 2014]
Natural substrates and products in Legionella pneumophila: alpha-D-glucosamine 1-phosphate -> alpha-D-glucosamine 6-phosphate [Hasan 2014]
Subunits in Legionella pneumophila: x * 48344, calculated from amino acid sequence [Hasan 2014]
pI in Legionella pneumophila: 6.3 (calculated from amino acid sequence) [Hasan 2014]
Names used in Legionella pneumophila: alpha-D-glucosamine 1,6-phosphomutase [Hasan 2014]; GlmM [Hasan 2014]

Protein in Helicobacter pylori: studied in [De Reuse 1997]
Natural substrates and products in Helicobacter pylori: D-glucoamine 6-phosphate <=> D-glucosamine 1-phosphate (involved in formation of cell-wall precursor UDP-N-acetylglucosamine) [De Reuse 1997]
Specific activity in Helicobacter pylori: 0.95 µmol/min/mg [De Reuse 1997]
Cloning in Helicobacter pylori: overexpression in Escherichia coli [De Reuse 1997]
Purification in Helicobacter pylori: near homogeneity, recombinant enzyme [De Reuse 1997]

Protein in Streptococcus gordonii DL1: glmM (A9CQM6) [Shimazu 2008]; studied in [Yajima 2009, Shimazu 2012]
Natural substrates and products in Streptococcus gordonii DL1: alpha-D-glucosamine 1-phosphate -> D-glucosamine 6-phosphate [Yajima 2009]; D-glucosamine 6-phosphate <=> D-glucosamine 1-phosphate [Shimazu 2012]
Substrates and products in Streptococcus gordonii DL1: D-glucosamine 6-phosphate <=> D-glucosamine 1-phosphate [Shimazu 2008]

Protein in Streptococcus mutans UA159: glmM (Q8DTC6) [Liu 2009]
Natural substrates and products in Streptococcus mutans UA159: alpha-D-glucosamine 1-phosphate -> D-glucosamine 6-phosphate [Liu 2009]

Protein in Mycolicibacterium smegmatis mc(2)155 / ATCC 700084: gene glmM [Kang 2013]
Natural substrates and products in Mycolicibacterium smegmatis mc(2)155 / ATCC 700084: alpha-D-glucosamine 1-phosphate <=> D-glucosamine 6-phosphate [Kang 2013]

Protein in Legionella pneumophila Paris: glmM (Q5X1A3) [Hasan 2014]
Natural substrates and products in Legionella pneumophila Paris: alpha-D-glucosamine 1-phosphate -> alpha-D-glucosamine 6-phosphate [Hasan 2014]

Protein in Aquifex aeolicus VFS: aq_1627 (O67549) [Sridharan 2017]
Natural substrates and products in Aquifex aeolicus VFS: alpha-D-glucosamine 1-phosphate -> alpha-D-glucosamine 6-phosphate [Sridharan 2017]

References:
[Tavares 2000] Tavares, I.M.; Jolly, L.; Pompeo, F.; Leitao, J.H.; Fialho, A.M.; Sa-Correia, I.; Mengin-Lecreulx, D. Identification of the Pseudomonas aeruginosa glmM gene, encoding phosphoglucosamine mutase (2000), J. Bacteriol., 182, 4453-4457.
[Jolly 2000] Jolly, L.; Pompeo, F.; van Heijenoort, J.; Fassy, F.; Mengin-Lecreulx, D. Autophosphorylation of phosphoglucosamine mutase from Escherichia coli (2000), J. Bacteriol., 182, 1280-1285.
[Jolly 1999] Jolly, L.; Ferrari, P.; Blanot, D.; van Heijenoort, J.; Fassy, F.; Mengin-Lecreulx, D. Reaction mechanism of phosphoglucosamine mutase from Escherichia coli (1999), Eur. J. Biochem., 262, 202-210.
[Jolly 1997] Jolly, L.; Wu, S.; van Heijenoort, J.; De Lencastre, H.; Mengin-Lcreulx, D.; Tomasz, A. The femR315 gene from Staphylococcus aureus, the interruption of which results in reduced methicillin resistance, encodes a phophoglucosamine mutase (1997), J. Bacteriol., 179, 5321-5325.
[De Reuse 1997] De Reuse, H.; Labigne, A.; Mengin-Lecreulx, D. The Helicobacter pylori ureC gene codes for a phosphoglucosamine mutase (1997), J. Bacteriol., 179, 3488-3493.
[Mengin-Lecreulx 1996] Mengin-Lecreulx, D.; van Heijenoort, J. Characterization of the essential gene glmM encoding phosphoglucosamine mutase in Escherichia coli (1996), J. Biol. Chem., 271, 32-39.
[Shimazu 2008] Shimazu, K.; Takahashi, Y.; Uchikawa, Y.; Shimazu, Y.; Yajima, A.; Takashima, E.; Aoba, T.; Konishi, K. Identification of the Streptococcus gordonii glmM gene encoding phosphoglucosamine mutase and its role in bacterial cell morphology, biofilm formation, and sensitivity to antibiotics (2008), FEMS Immunol. Med. Microbiol., 53, 166-177.
[Namboori 2008] Namboori, S.C.; Graham, D.E. Acetamido sugar biosynthesis in the Euryarchaea (2008), J. Bacteriol., 190, 2987-2996.
[Mehra-Chaudhary 2009] Mehra-Chaudhary, R.; Neace, C.E.; Beamer, L.J. Crystallization and initial crystallographic analysis of phosphoglucosamine mutase from Bacillus anthracis (2009), Acta Crystallogr. Sect. F, 65, 733-735.
[Yajima 2009] Yajima, A.; Takahashi, Y.; Shimazu, K.; Urano-Tashiro, Y.; Uchikawa, Y.; Karibe, H.; Konishi, K. Contribution of phosphoglucosamine mutase to the resistance of Streptococcus gordonii DL1 to polymorphonuclear leukocyte killing (2009), FEMS Microbiol. Lett., 297, 196-202.
[Liu 2009] Liu, X.D.; Duan, J.; Guo, L.H. Role of phosphoglucosamine mutase on virulence properties of Streptococcus mutans (2009), Oral Microbiol. Immunol., 24, 272-277.
[Mehra-Chaudhary 2011] Mehra-Chaudhary, R.; Mick, J.; Beamer, L.J. Crystal structure of phosphoglucosamine mutase from B. anthracis, an enzyme in the peptidoglycan biosynthetic pathway (2011), J. Bacteriol., 193, 4081-4087.
[Shimazu 2012] Shimazu, K.; Takahashi, Y.; Karibe, H.; Mitsuhashi, F.; Konishi, K. Contribution of phosphoglucosamine mutase to determination of bacterial cell morphology in Streptococcus gordonii (2012), Odontology, 100, 28-33.
[Rodriguez-Diaz 2012] Rodriguez-Diaz, J.; Rubio-del-Campo, A.; Yebra, M.J. Metabolic engineering of Lactobacillus casei for production of UDP-N-acetylglucosamine (2012), Biotechnol. Bioeng., 109, 1704-1712.
[Kang 2013] Kang, J.; Xu, L.; Yang, S.; Yu, W.; Liu, S.; Xin, Y.; Ma, Y. Effect of phosphoglucosamine mutase on biofilm formation and antimicrobial susceptibilities in M. smegmatis glmM gene knockdown strain (2013), PLoS ONE, 8, e61589.
[Hasan 2014] Hasan, A.; Mazumder, H.H.; Khan, A.; Hossain, M.U.; Chowdhury, H.K. Molecular characterization of legionellosis drug target candidate enzyme phosphoglucosamine mutase from Legionella pneumophila (strain Paris) an in silico approach (2014), Genomics Inform., 12, 268-275 .
[Sridharan 2017] Sridharan, U.; Kuramitsu, S.; Yokoyama, S.; Kumarevel, T.; Ponnuraj, K. Crystal structure of Aquifex aeolicus gene product Aq1627 a putative phosphoglucosamine mutase reveals a unique C-terminal end-to-end disulfide linkage (2017), Mol. Biosyst., 13, 1370-1376 .